Nr4a2: innate immunity interactions
Curated in InnateDB. Organism: Mus musculus.

Nr4a2 interacts with Nos2 (physical association; Nos2 dna). chromatin immunoprecipitation assay, microglial cell, brain, PMID 25858541